Pathway figure: Aldosterone-Regulated Sodium Transport and Blood Pressure
Paper: Aldosterone-Regulated Sodium Transport and Blood Pressure. Akaki Tsilosani, et al. Front Physiol. 2022;13:770375. PMC8859437, F3
Text mining of the figure suggests these Homo sapiens genes: EGFR, SRC, STAR, SF1

Caption: Cellular mechanisms leading to increased aldosterone production upon angiotensin II, ACTH, and K+ stimulation. Ang II binds to AT1R, leading to dissociation of the alpha subunit and activation of PLC. PLC hydrolyses PIP2 into DAG and IP3. IP3 binds to its receptor on the SER leading to the release of Ca2+ stores. Ca2+ activates CaMK, which causes an increase in ADS expression through CREB. DAG activates PKC to phosphorylate Src, which phosphorylates EGFR leading to activation of p42/p44 mitogen-activating protein kinase pathway. P42/p44 phosphorylates CEH to hydrolyze cholesterol esters located in the lipid droplets, making them available for transport to the inner mitochondrial membrane by STAR. PKC also phosphorylates and activates STAR. Cholesterol is used for aldosterone synthesis. ACTH binds its ACTHR leading to the activation of adenylate cyclase, which produces cAMP from ATP. cAMP triggers PKA-mediated phosphorylation and activation of STAR. PKA also phosphorylates L and T type Ca2+ channels causing Ca2+ influx. PKA increases the expression of ADS through relieving SF1-mediated inhibition of STAR. High extracellular K+ concentration depolarizes cells and leads to activation of L and T type Ca2+ channels, which allow calcium inflow from the extracellular space. ANG II, angiotensin II; AT1R, angiotensin II receptor type 1; GPCR, G protein-coupled receptor; PLC, phospholipase C; PIP2, phosphatidylinositol 4,5-bisphosphate; DAG, diacylglycerol; IP3, inositol 1,4,5 triphosphate; SER, smooth endoplasmic reticulum; CaMK, Ca2+/calmodulin-dependent protein kinase; ADS, aldosterone synthase; CREB, cAMP-response element binding protein; PKC, protein kinase C; EGFR, epidermal growth factor receptor; CEH, cholesterol ester hydrolase; STAR, steroid acute regulatory protein; ACTH, adrenocorticotropic hormone; ACTHR, adrenocorticotropic hormone receptor; SF1, steroidogenic factor 1.
